FILNC1 (Homo sapiens): relations recorded in Comparative Toxicogenomics Database

FILNC1 is affected by benzo[a]pyrene [PMID 30157460]; bisphenol A [PMID 31715268].